3-Nitrotyrosine Family degradation pathway (EAWAG Biocatalysis/Biodegradation Database)

3-Nitrotyrosine Family Pathway Map
3-Nitrotyrosine (3-NTyr) is formed in vivo by the reaction of tyrosine with nitrating oxidants, superoxide and nitric acid (Beckman et al., 1992). Formation of reactive nitrogen species is presumed to play a major role in neuron death and the presence of free 3-NTyr is considered a marker for this biochemical event. It has been shown that 3-NTyr exhibits neurotoxicity when injected into rat dopaminergic cells. This neurotoxicity has been linked to the metabolism of 3-NTyr via the concerted action of the aromatic amino acid decarboxylase and monoamine oxidase. 3-Nitrotyramine is structurally similar to 3-NTyr, exhibits the same neurotoxic effects and is formed via decarboxylation of 3-NTyr in rat dopaminergic neuronal cells (Blanchard-Fillion et al., 2006). This decarboxylation has not been observed in microbes.
3-Nitrotyramine can be used as a nitrogen source by cultures of Escherichia coli utilizing a periplasmic amine oxidase (TynA) and cytosolic NAD-linked dehydrogenase (FeaB). The biodegradation pathway involves an initial oxidation to 4-hydroxy-3-nitrophenylacetaldehyde which is further oxidized to 4-hydroxy-3-nitrophenylacetate (Rankin et al., 2008). These E. coli cultures did not grow on 3-NTyr.
The metabolism of 3-NTyr in Variovorax paradoxus JS171 and Burkholderia sp. strain JS165 is carried out by deamination and subsequent decarboxylation to the above mentioned 4-hydroxy-3-nitrophenylacetate. Monooxygenase-catalyzed denitration of 4-hydroxy-3-nitrophenylacetate yields homoprotocatechuate, for which bacterial metabolism is well established (Nishino and Spain, 2006).
Organisms known to start this pathway: Burkholderia sp. strain JS165; Escherichia coli K-12; Variovorax paradoxus JS171.

Reactions in order from the starting compound:
1. 3-nitrotyramine oxidase (EC 1.4.3.4): 3-Nitrotyramine (NCCc1ccc(O)c(c1)[N+]([O-])=O) + H2O + O2 => 4-Hydroxy-3-nitrophenylacetaldehyde (Oc1ccc(CC=O)cc1[N+]([O-])=O) + H2O2 + NH3; rule bt0063: primary Amine to Aldehyde or Ketone; reference: Rankin LD, Bodenmiller DM, Partridge JD, Nishino SF, Spain JC, Spiro S. J Bacteriol (2008) 190(18): 6170-7.
2. 3-nitrotyrosine transaminase (EC 2.6.1.-): 3-Nitrotyrosine (NC(Cc1ccc(O)c(c1)[N+]([O-])=O)C([O-])=O) + alpha-ketoglutarate => 4-Hydroxy-3-nitrophenylpyruvate (Oc1ccc(CC(=O)C([O-])=O)cc1[N+]([O-])=O) + glutamate; rule bt0063: primary Amine to Aldehyde or Ketone; reference: Nishino SF, Spain JC. Appl Environ Microbiol (2006) 72(2): 1040-4.
3. aldehyde dehydrogenase (NAD+) (EC 1.2.1.3): 4-Hydroxy-3-nitrophenylacetaldehyde (Oc1ccc(CC=O)cc1[N+]([O-])=O) + NAD+ + H2O => 4-Hydroxy-3-nitrophenylacetate (Oc1ccc(CC([O-])=O)cc1[N+]([O-])=O) + NADH + 2H+; rule bt0003: Aldehyde to Carboxylate; reference: Rankin LD, Bodenmiller DM, Partridge JD, Nishino SF, Spain JC, Spiro S. J Bacteriol (2008) 190(18): 6170-7.
4. 4-hydroxy-3-nitrophenylpyruvate oxidase (EC 1.2.3.-): 4-Hydroxy-3-nitrophenylpyruvate (Oc1ccc(CC(=O)C([O-])=O)cc1[N+]([O-])=O) + 1/2 O2 => 4-Hydroxy-3-nitrophenylacetate (Oc1ccc(CC([O-])=O)cc1[N+]([O-])=O) + CO2; rule bt0082: 2-Ketocarboxylate to Carboxylate + CO2; reference: Nishino SF, Spain JC. Appl Environ Microbiol (2006) 72(2): 1040-4.
5. 4-hydroxy-3-nitrophenylacetate monooxygenase (EC 1.14.13.-): 4-Hydroxy-3-nitrophenylacetate (Oc1ccc(CC([O-])=O)cc1[N+]([O-])=O) + O2 + NADH + H+ => 3,4-Dihydroxyphenylacetate (Oc1ccc(CC([O-])=O)cc1O) + NO2- + NAD+ + H2O; rule bt0383: 2-Nitrophenol derivative to Catechol derivative; reference: Nishino SF, Spain JC. Appl Environ Microbiol (2006) 72(2): 1040-4.

Text map:
              3-Nitrotyramine                              3-Nitrotyrosine
           Escherichia coli K-12                      Variovorax paradoxus JS171
                     |                              Burkholderia sp. strain JS165
                     |                                            |
                     | 3-nitrotyramine oxidase                    | 3-nitrotyrosine
                     |                                            | transaminase
                     |                                            |
                     v                                            v
    4-Hydroxy-3-nitrophenylacetaldehyde            4-Hydroxy-3-nitrophenylpyruvate
                     |                                            |
                     |                                            |
                     | aldehyde dehydrogenase                     | 4-hydroxy-3-nitrophenylpyruvate
                     |                                            | oxidase
                     |                                            |
                     |                                            v
                     +----------------------------> 4-Hydroxy-3-nitrophenylacetate
                                                                  |
                                                                  |
                                                                  | 4-hydroxy-3-nitrophenylacete
                                                                  | monooxygenase
                                                                  |
                                                                  v
                                                      3,4-Dihydroxyphenylacetate
                                                                  |
                                                                  |
                                                                  |
                                                                  v
                                                                to the
                                                               Tyrosine
                                                               Pathway